Text mining of the figure suggests these Homo sapiens genes: MYD88, NLRP3, FADD, STAT1, TLR4
Text mining of the figure suggests these Mus musculus genes: Myd88, Nlrp3, Fadd, Stat1

Caption: The Canonical and Noncanonical Inflammasome. The activation of the canonical NLR Inflammasome requires priming, typically via activation of a Toll-like receptor (TLR). Following ligation of the TLR, MyD88 is recruited and subsequently leads to the activation of NF-κB signaling. Activated NF-κB promotes the transcription of pro-IL-1β and pro-IL-18. Many mechanisms have been proposed for the activation of the NLR Inflammasome once priming has occurred: direct PAMP sensing, K+ efflux, pore forming channels and toxins, Ca2+ influx, reactive oxygen species from the mitochondria, mitochondrial DNA, cardiolipin translocation, FADD, caspase-8 and rupture of phagosomes. Upon activation from one of these mechanisms, the NLR, ASC and caspase-1 come together to form the core unit of the Inflammasome. This assembly leads to the cleavage of pro-IL-1β and pro-IL-18 into their mature forms and the induction of the pro-Inflammatory form of cell death defined as pyroptosis. In noncanonical Inflammasome activation, type I interferon is stimulated via the TLR-TRIF–mediated pathway, which drives STAT1 activation and leads to the induction of caspase-11 expression. Gram-negative bacteria in the cytosol that escape vacuoles release their LPS inside the cell. This mechanism requires rupture of the vacuoles via interferon-inducible guanylate-binding proteins (GBPs). The binding of cytosolic LPS to caspase-11 induces its activation leading to pyroptosis and potentially feedback into the canonical Inflammasome pathway. Gasdermin D functions as a substrate for caspase-11 and the cleavage of gasdermin D is part of the driving force for the noncanonical Inflammasome mediated activation of pyroptosis, IL-1β maturation, and also functions to regulate epithelial cell proliferation.
Paper: The Goldilocks Conundrum: NLR Inflammasome Modulation of Gastrointestinal Inflammation during Inflammatory Bowel Disease. Veronica M. Ringel-Scaia, et al. Crit Rev Immunol. ;36(4):283-314. PMC5364818, F2
Pathway figure: Canonical and Noncanonical Inflammasome
